LLGL1-PAR-6B-PRKCI complex

Organism: Homo sapiens

Subunits
Lethal(2) giant larvae protein homolog 1 (LLGL1, UniProt Q15334). Cortical cytoskeleton protein found in a complex involved in maintaining cell polarity and epithelial integrity. Involved in the regulation of mitotic spindle orientation, proliferation, differentiation and tissue organization of neuroepithelial cells. Involved in axonogenesis through RAB10 activation thereby regulating vesicular membrane trafficking toward the axonal plasma membrane.
Partitioning defective 6 homolog beta (PARD6B, UniProt Q9BYG5). Adapter protein involved in asymmetrical cell division and cell polarization processes. Probably involved in formation of epithelial tight junctions. Association with PARD3 may prevent the interaction of PARD3 with F11R/JAM1, thereby preventing tight junction assembly. The PARD6-PARD3 complex links GTP-bound Rho small GTPases to atypical protein kinase C proteins
Protein kinase C iota type (PRKCI, UniProt P41743), EC 2.7.11.13. Calcium-independent, phospholipid-dependent, serine- and threonine-specific kinase. May play a role in the secretory response to nutrients. Involved in cell polarization processes and the formation of epithelial tight junctions. Implicated in the activation of several signaling pathways including Ras, c-Src and NF-kappa-B pathways. Functions in both pro- and anti-apoptotic pathways. Functions in the RAC1/ERK signaling required for transformed growth. Plays a role in microtubule dynamics through interaction with RAB2A and GAPDH and recruitment to vesicular tubular clusters (VTCs)